MNXR171598: reaction in the MetaNetX namespace

Reaction: reduced [NADPH--hemoprotein reductase] (MNXM1090405) + O2 (MNXM735438) + lochnericine (MNXM739972) = oxidized [NADPH--hemoprotein reductase] (MNXM1090406) + horhammericine (MNXM737548) + H2O (WATER)
Not balanced or not checked.
Compounds:
- reduced [NADPH--hemoprotein reductase] (MNXM1090405; rheaG:11964)
- O2 (MNXM735438; chebi:15379), O2, charge 0, SMILES O=O
- lochnericine (MNXM739972; chebi:144374), C21H25N2O3, charge 1, SMILES CC[C@@]12CC(C(=O)OC)=C3NC4=C(C=CC=C4)[C@@]34CC[NH+](C[C@@H]3O[C@@H]31)[C@H]42
- oxidized [NADPH--hemoprotein reductase] (MNXM1090406; rheaG:11965)
- horhammericine (MNXM737548; chebi:144375), C21H25N2O4, charge 1, SMILES COC(=O)C1=C2NC3=C(C=CC=C3)[C@@]23CC[NH+]2C[C@@H]4O[C@@H]4[C@@]([C@@H](C)O)(C1)[C@H]23
- H2O (WATER; mnx:WATER), H2O, charge 0, SMILES [H]O[H]

The same reaction in each source database:
- Rhea 61048: lochnericine + reduced [NADPH--hemoprotein reductase] + O2 = horhammericine + oxidized [NADPH--hemoprotein reductase] + H2O + H(+)
